2,6,7,4'-Tetrahydroxyisoflavanone (cpd14950) in ModelSEED biochemistry

formula C15H12O6, charge 0, mass 287.0; SMILES O=C1c2cc(O)c(O)cc2OC(O)C1c1ccc(O)cc1; InChIKey CHAPEFQUHPSDAL-UHFFFAOYSA-N

KEGG C16233; MetaCyc CPD-6997

Formed in:
- NADPH + O2 + H+ + 6,7,4'-Trihydroxyflavanone => H2O + NADP + 2,6,7,4'-Tetrahydroxyisoflavanone (rxn07529, EC 1.14.13.-, 1.14.13.86)
- 6-Hydroxydaidzein => 2,6,7,4'-Tetrahydroxyisoflavanone (rxn39852)
- O2 + 6,7,4'-Trihydroxyflavanone + Reduced flavin <=> H2O + H+ + Flavin + 2,6,7,4'-Tetrahydroxyisoflavanone (rxn46584)
Consumed in:
- 2,6,7,4'-Tetrahydroxyisoflavanone => H2O + H+ + 6-Hydroxydaidzein (rxn07530, EC 4.2.1.-)